Pathway: lipoprotein biosynthesis (diacylglyceryl transfer)
Organism: Lactobacillus delbrueckii subsp. bulgaricus (strain ATCC 11842 / DSM 20081 / BCRC 10696 / JCM 1002 / NBRC 13953 / NCIMB 11778 / NCTC 12712 / WDCM 00102 / Lb 14)

Class: Protein modification

Member: Phosphatidylglycerol--prolipoprotein diacylglyceryl transferase, gene lgt (Ldb0611), UniProt Q93FD1, EC 2.5.1.145
  L-cysteinyl-[prolipoprotein] + a 1,2-diacyl-sn-glycero-3-phospho-(1'-sn-glycerol) = an S-1,2-diacyl-sn-glyceryl-L-cysteinyl-[prolipoprotein] + sn-glycerol 1-phosphate + H(+) [RHEA:56712]
  Location: Cell membrane; Multi-pass membrane protein
  Function: Catalyzes the transfer of the diacylglyceryl group from phosphatidylglycerol to the sulfhydryl group of the N-terminal cysteine of a prolipoprotein, the first step in the formation of mature lipoproteins.
  Evidence for the pathway: by sequence model
